sulbutiamine
Rattus norvegicus, Comparative Toxicogenomics Database, MeSH C031331

Interactions in context:
- sulbutiamine inhibits the reaction [Streptozocin results in increased expression of HAVCR1 protein] (PMID 37224990)
- sulbutiamine inhibits the reaction [Streptozocin results in increased expression of IL1B protein] (PMID 37224990)
- sulbutiamine inhibits the reaction [Streptozocin results in increased expression of TGFB1 protein] (PMID 37224990)
- sulbutiamine inhibits the reaction [Streptozocin results in increased expression of TLR4 protein] (PMID 37224990)
- sulbutiamine inhibits the reaction [Streptozocin results in increased expression of TNF protein] (PMID 37224990)

Effects on cell and tissue processes:
- sulbutiamine inhibits the reaction [Streptozocin results in increased positive regulation of lipid catabolic process], in Kidney (PMID 37224990)
